Antioxidants
Coturnix coturnix, Comparative Toxicogenomics Database, MeSH D000975

Effects on cell and tissue processes:
- [Diethylhexyl Phthalate results in decreased cell redox homeostasis] which results in decreased abundance of Antioxidants, in Myocytes, Cardiac (PMID 35032567)
